A mathematical model

Component interface
  V = V_min * dw_per_ml / min_to_sec

This is A Model of Phosphofructokinase and Glycolytic Oscillations in the Pancreatic Beta-cell (CellML model, repository biosimulations/biosimulations-physiome).

Publication: PMID 12829470

This is an import for the model "westermark_2003_1.1.cellml". It is used to define a reoccuring structure within the model and may be used for multiple equations in the model. This file is known to run only in OpenCell in conjunction with the base file.